Pathway figure: Mechanistic role of TAMs in PDAC progression
Paper: Tumor-associated macrophages promote pancreatic ductal adenocarcinoma progression by inducing epithelial-to-mesenchymal transition. Cheng Xiong, et al. Aging (Albany NY). 2021 Feb 15;13(3):3386-3404. PMC7906203, F6
Text mining of the figure suggests these Homo sapiens genes: CDH2, CDH1, TGFB1, TGFB2, TGFB3, SMAD1, SMAD2, SMAD5, SMAD6, SMAD9, SMAD3, SMAD4, SMAD7, SNAI1, TGFBR1, TGFBR2, TGFBR3

Caption: Schematic representation of the mechanistic role of TAMs in PDAC progression. In the tumor microenvironment, TAMs secrete TGF-β, which binds to the TGF-β receptors on the surface of PDAC cells and activates the TGF-β signaling pathway. This includes translocation of phosphorylated Smad2/3 (transcription factor) into the nucleus from the cytoplasm. The phospho-Smad2/3/4 complex upregulates Snail, a key transcriptional factor required for the expression of EMT-related genes. Subsequently, EMT promotes metastasis of PDAC cells.
